Organism: Pyrococcus abyssi (strain GE5 / Orsay)

Member: Flavin-dependent thymidylate synthase, gene thyX (PYRAB13030), UniProt Q9UZ51, EC 2.1.1.148
  dUMP + (6R)-5,10-methylene-5,6,7,8-tetrahydrofolate + NADPH + H(+) = dTMP + (6S)-5,6,7,8-tetrahydrofolate + NADP(+) [RHEA:29043]
  Cofactors: FAD
  Function: Catalyzes the reductive methylation of 2'-deoxyuridine-5'-monophosphate (dUMP) to 2'-deoxythymidine-5'-monophosphate (dTMP) while utilizing 5,10-methylenetetrahydrofolate (mTHF) as the methyl donor, and NADPH and FADH(2) as the reductant.
  Evidence for the pathway: by sequence model

Pathway: dTTP biosynthesis (pyrimidine metabolism) in Pyrococcus abyssi (strain GE5 / Orsay).
